Kinetic measurements of one enzymatic reaction
Streptomyces fradiae: 23S rRNA (adenine2085-N6)-dimethyltransferase (EC 2.1.1.184), ermSF (P45439). Source: Purification and biochemical characterization of the ErmSF macrolide-lincosamide-streptogramin B resistance factor protein expressed as a hexahistidine-tagged protein in Escherichia coli (PMID 12071710).
  forward direction; rate law Michaelis-Menten; recombinant; pH 7.5, 37 °C; Km(rRNA) 4.63e-08 ± 1.9e-09 M, concentration(S-Adenosyl-L-methionine) 5e-10 M, concentration(unknown compound) 0.00083 M, Vmax 1.383e-11 ± 1.667e-13 mol s^-1 g^-1, concentration(rRNA) 1.67e-08 to 6.67e-08 M
  forward direction; rate law Michaelis-Menten; recombinant; pH 7.5, 37 °C; concentration(rRNA) 1.67e-08 to 6.67e-08 M, Vmax 1.567e-11 ± 3.333e-13 mol s^-1 g^-1, Km(rRNA) 2.88e-07 ± 8.7e-09 M, concentration(unknown compound) 0.00083 M, concentration(S-Adenosyl-L-methionine) 5e-10 M
  forward direction; rate law Michaelis-Menten; recombinant; pH 7.5, 37 °C; Km(rRNA) 4.11e-07 ± 1.4e-08 M, concentration(S-Adenosyl-L-methionine) 5e-10 M, concentration(unknown compound) 0.00083 M, Vmax 1.733e-11 ± 1.5e-12 mol s^-1 g^-1, concentration(rRNA) 1.67e-08 to 6.67e-08 M
  forward direction; rate law Michaelis-Menten; recombinant; pH 7.5, 37 °C; concentration(unknown compound) 0.00083 M, Km(rRNA) 3.175e-06 ± 1.28e-07 M, concentration(S-Adenosyl-L-methionine) 5e-10 M, concentration(rRNA) 1.67e-08 to 6.67e-08 M, Vmax 4.05e-11 ± 8.333e-13 mol s^-1 g^-1

Reaction: S-Adenosyl-L-methionine + rRNA <-> S-Adenosyl-L-homocysteine + rRNA containing N6-methyladenine (SABIO-RK)
KEGG Reaction: R07232
MetaNetX Reaction: MNXR133778